Reaction: a chymotrypsin substrate (MNXM1089716) + H2O (WATER) = N-terminal L-alpha-amino-acid residue (MNXM729029) + C-terminal proteinogenic amino-acid residue (MNXM729060)
Mass and charge balanced.
Compounds:
- a chymotrypsin substrate (MNXM1089716; metacycM:Chymotrypsin-Substrates), C4H4N2O2*4, charge 0, SMILES [*]N[C@@H]([*])C(=O)N[C@@H]([*])C([*])=O
- H2O (WATER; mnx:WATER), H2O, charge 0, SMILES [H]O[H]
- N-terminal L-alpha-amino-acid residue (MNXM729029; chebi:78597), C2H4NO*2, charge 1, SMILES [*]C(=O)[C@H]([*])[NH3+]
- C-terminal proteinogenic amino-acid residue (MNXM729060; chebi:90782), C2H2NO2*2, charge -1, SMILES [*]N[C@@H]([*])C(=O)[O-]

The same reaction in each source database:
- MetaCyc: a chymotrypsin substrate + H2O => a peptide + a peptide

Names: chymotrypsin
EC numbers: 3.4.21.1 (chymotrypsin)
Source identifiers: MetaCyc 3.4.21.1-RXN
MetaNetX MNXR151110
